An enzyme class
Reactions measured:
- H2O + O2 + Sulfite <-> Sulfate + H2O2
- H2O + 2 Cytochrome c + Sulfite <-> 2 H+ + Sulfate + 2 Reduced cytochrome c
- H2O + 2 Hexacyanoferrate(III) + Sulfite <-> 2 H+ + Sulfate + 2 Hexacyanoferrate(II)

EC 1.8.3.1, sulfite oxidase (SABIO-RK enzyme)
Other names: sulfite:oxygen oxidoreductase
Class: Oxidoreductases > Acting on a sulfur group of donors > With oxygen as acceptor